The scheme illustrates the mechanism by which SFK modulates the interaction between WNK4 and SGK1 during volume depletion (A) and during high K intake (B)
Src-family protein tyrosine kinase phosphorylates WNK4 and modulates its inhibitory effect on KCNJ1 (ROMK). Dao-Hong Lin, et al. Proc Natl Acad Sci U S A. 2015 Apr 7;112(14):4495-4500. PMC4394290, F8

The scheme illustrates the mechanism by which SFK modulates the interaction between WNK4 and SGK1 during volume depletion (A) and during high K intake (B). The dotted line and solid line represent an enhanced and a diminished signaling pathway, respectively. Gray font means inhibition. The plus and minus signs represent stimulation and inhibition, respectively. PP1, type 1 serine/threonine protein phosphatase; PTP, protein tyrosine phosphatase; ROMK, renal outer medullary K channel (Kir1.1); SFK, Src-family tyrosine kinase; SGK1, serum/glucocorticoid-induced protein kinase 1.

Candidate Homo sapiens genes, from OCR of the figure and alias matching: SGK1, KCNJ1, WNK4, PPA1, NPY4R, NPY4R2, PTPN11
